Curated chemical-gene interactions, Comparative Toxicogenomics Database
Organism: Rattus norvegicus

The compound results in increased expression of mRNA:
- Apex1, Atp6v1f, Mgst1, Psmb6, Ptma, Rps17 (PMID 14654561)

The compound results in decreased activity of protein:
- Cs (PMID 9821151)

The compound results in decreased expression of mRNA:
- Hspb1 (PMID 14654561)

Interactions in context:
- the compound inhibits the reaction [Dexamethasone results in decreased activity of ACHE protein] (PMID 21986892)
- the compound inhibits the reaction [Dexamethasone results in increased activity of ACHE protein] (PMID 21986892)
- the compound inhibits the reaction [sodium arsenite results in increased activity of CASP3 protein] (PMID 29278859)
- the compound inhibits the reaction [Sodium Selenite results in increased expression of CASP3 mRNA] (PMID 20067779)
- the compound inhibits the reaction [sodium arsenite results in increased activity of CASP9 protein] (PMID 29278859)
- the compound inhibits the reaction [sodium arsenite results in decreased activity of CAT protein] (PMID 26349760, 29278859)
- the compound inhibits the reaction [Sodium Selenite results in decreased expression of CAT mRNA] (PMID 20067779)
- [COL2A1 protein co-treated with Freund's Adjuvant] results in decreased abundance of the compound (PMID 24709313)
- the compound inhibits the reaction [Sodium Selenite results in decreased expression of COX1 mRNA] (PMID 20067779)
- the compound inhibits the reaction [Sodium Selenite results in increased expression of EGR1 mRNA] (PMID 20067779)
- the compound affects the reaction [Dexamethasone results in decreased expression of GSTP1 mRNA] (PMID 21986892)
- the compound affects the reaction [Dexamethasone results in increased expression of HMOX1 mRNA] (PMID 21986892)
- the compound affects the reaction [Dexamethasone results in increased expression of HMOX2 mRNA] (PMID 21986892)
- the compound inhibits the reaction [sodium arsenite results in increased expression of IL1B protein] (PMID 29278859)
- the compound inhibits the reaction [sodium arsenite results in increased expression of IL6 protein] (PMID 29278859)
- the compound inhibits the reaction [Cisplatin results in decreased expression of NGF protein] (PMID 14654561)
- the compound affects the reaction [Dexamethasone results in increased expression of NOS1 mRNA] (PMID 21986892)
- the compound affects the reaction [Dexamethasone results in increased expression of NOS2 mRNA] (PMID 21986892)
- the compound inhibits the reaction [sodium arsenite results in increased expression of RELA protein] (PMID 29278859)
- the compound inhibits the reaction [Hydrogen Peroxide results in decreased activity of SLC25A20 protein] (PMID 23402788)
- the compound inhibits the reaction [Cisplatin results in increased expression of TNNI3 protein] (PMID 21034734)

Effects on cell and tissue processes:
- the compound inhibits the reaction [amyloid beta-protein (1-42) results in increased apoptotic process], in Hippocampus, Neurons, Cells, Cultured (PMID 34164711)
- [Amiodarone affects carnitine metabolic process] which results in increased abundance of the compound, in Serum (PMID 32084307)
- [Amiodarone affects carnitine metabolic process] which results in increased abundance of the compound, in Liver (PMID 32084307)
- [Cisplatin affects carnitine metabolic process] which results in decreased abundance of the compound, in Serum (PMID 39182635)
- [colistinmethanesulfonic acid affects carnitine metabolic process] which results in increased abundance of the compound, in Liver (PMID 35189178)
- [Indomethacin affects carnitine metabolic process] which results in increased abundance of the compound, in Liver (PMID 36868495)
- [Isoproterenol affects carnitine metabolic process] which results in decreased abundance of the compound, in Heart (PMID 32924446)
- [Selenium deficiency affects carnitine metabolic process] which results in decreased abundance of the compound, in Heart (PMID 38796086)
- the compound inhibits the reaction [sodium arsenite results in decreased cell redox homeostasis], in Liver (PMID 26349760)
- the compound inhibits the reaction [sodium arsenite results in decreased cell redox homeostasis], in Kidney (PMID 26349760)
- the compound inhibits the reaction [sodium arsenite results in decreased cell redox homeostasis], in Myocardium (PMID 26349760)
- the compound inhibits the reaction [sodium arsenite results in decreased cell redox homeostasis], in Lung (PMID 26349760)
- the compound inhibits the reaction [sodium arsenite results in decreased cell redox homeostasis], in Brain (PMID 26349760)
- the compound inhibits the reaction [sodium arsenite results in decreased cell redox homeostasis], in Plasma (PMID 26349760)
- the compound inhibits the reaction [[sodium arsenite results in decreased cell redox homeostasis] which results in decreased abundance of Sulfhydryl Compounds], in Liver (PMID 26349760)
- the compound inhibits the reaction [[sodium arsenite results in decreased cell redox homeostasis] which results in decreased abundance of Sulfhydryl Compounds], in Kidney (PMID 26349760)
- the compound inhibits the reaction [[sodium arsenite results in decreased cell redox homeostasis] which results in decreased abundance of Sulfhydryl Compounds], in Myocardium (PMID 26349760)
- the compound inhibits the reaction [[sodium arsenite results in decreased cell redox homeostasis] which results in decreased abundance of Sulfhydryl Compounds], in Lung (PMID 26349760)
- the compound inhibits the reaction [[sodium arsenite results in decreased cell redox homeostasis] which results in decreased abundance of Sulfhydryl Compounds], in Brain (PMID 26349760)
- the compound inhibits the reaction [[sodium arsenite results in decreased cell redox homeostasis] which results in decreased abundance of Sulfhydryl Compounds], in Plasma (PMID 26349760)
- the compound inhibits the reaction [amyloid beta-protein (1-42) results in decreased cellular metabolic process], in Hippocampus, Neurons, Cells, Cultured (PMID 34164711)
- the compound inhibits the reaction [Dexamethasone results in increased cellular response to DNA damage stimulus], in Brain (PMID 21986892)
- [nonylphenol affects fatty acid metabolic process] which results in increased abundance of the compound, in Urine (PMID 29641977)
- [nonylphenol affects fatty acid metabolic process] which results in increased abundance of the compound, in Serum (PMID 29641977)
- the compound inhibits the reaction [sodium arsenite results in decreased glutathione biosynthetic process], in Liver (PMID 29278859)
- the compound inhibits the reaction [sodium arsenite results in decreased glutathione derivative biosynthetic process], in Liver (PMID 26349760)
- the compound inhibits the reaction [sodium arsenite results in decreased glutathione derivative biosynthetic process], in Kidney (PMID 26349760)
- the compound inhibits the reaction [sodium arsenite results in decreased glutathione derivative biosynthetic process], in Myocardium (PMID 26349760)
- the compound inhibits the reaction [sodium arsenite results in decreased glutathione derivative biosynthetic process], in Lung (PMID 26349760)
- the compound inhibits the reaction [sodium arsenite results in decreased glutathione derivative biosynthetic process], in Brain (PMID 26349760)
- the compound inhibits the reaction [sodium arsenite results in decreased glutathione derivative biosynthetic process], in Plasma (PMID 26349760)
- the compound inhibits the reaction [sodium arsenite results in increased lipid catabolic process], in Liver (PMID 29278859)
- the compound inhibits the reaction [sodium arsenite results in increased lipid oxidation], in Liver (PMID 26349760)
- the compound inhibits the reaction [sodium arsenite results in increased lipid oxidation], in Kidney (PMID 26349760)
- the compound inhibits the reaction [sodium arsenite results in increased lipid oxidation], in Myocardium (PMID 26349760)
- the compound inhibits the reaction [sodium arsenite results in increased lipid oxidation], in Lung (PMID 26349760)
- the compound inhibits the reaction [sodium arsenite results in increased lipid oxidation], in Brain (PMID 26349760)
- the compound inhibits the reaction [sodium arsenite results in increased lipid oxidation], in Plasma (PMID 26349760)
- the compound inhibits the reaction [[sodium arsenite results in increased lipid oxidation] which results in increased abundance of Malondialdehyde], in Liver (PMID 26349760)
- the compound inhibits the reaction [[sodium arsenite results in increased lipid oxidation] which results in increased abundance of Malondialdehyde], in Kidney (PMID 26349760)
- the compound inhibits the reaction [[sodium arsenite results in increased lipid oxidation] which results in increased abundance of Malondialdehyde], in Myocardium (PMID 26349760)
- the compound inhibits the reaction [[sodium arsenite results in increased lipid oxidation] which results in increased abundance of Malondialdehyde], in Lung (PMID 26349760)
- the compound inhibits the reaction [[sodium arsenite results in increased lipid oxidation] which results in increased abundance of Malondialdehyde], in Brain (PMID 26349760)
- the compound inhibits the reaction [[sodium arsenite results in increased lipid oxidation] which results in increased abundance of Malondialdehyde], in Plasma (PMID 26349760)
- [Sodium Fluoride affects metabolic process] which results in decreased abundance of the compound, in Serum (PMID 34089294)
- [Triclosan affects metabolic process] which results in increased abundance of the compound, in Cecum (PMID 38052405)
- the compound inhibits the reaction [amyloid beta-protein (1-42) results in increased mitochondrion], in Hippocampus, Neurons, Cells, Cultured, Mitochondria (PMID 34164711)
- the compound inhibits the reaction [amyloid beta-protein (1-42) affects mitochondrion distribution], in Hippocampus, Neurons, Cells, Cultured, Mitochondria (PMID 34164711)
- the compound inhibits the reaction [amyloid beta-protein (1-42) affects mitochondrion organization], in Hippocampus, Neurons, Cells, Cultured, Mitochondria (PMID 34164711)
- the compound results in increased negative regulation of release of cytochrome c from mitochondria, in Spinal Cord (PMID 26079325)
- the compound results in increased oxoglutarate dehydrogenase (succinyl-transferring) activity, in Cerebral Cortex, Mitochondria (PMID 9821151)
- the compound results in increased positive regulation of cytochrome-c oxidase activity, in Cerebral Cortex, Mitochondria (PMID 9821151)
- the compound results in increased positive regulation of mitochondrial membrane potential, in Spinal Cord (PMID 26079325)
- the compound results in increased positive regulation of mitochondrion organization, in Spinal Cord (PMID 26079325)
- the compound inhibits the reaction [sodium arsenite results in decreased positive regulation of superoxide dismutase activity], in Liver (PMID 26349760)
- the compound inhibits the reaction [sodium arsenite results in decreased positive regulation of superoxide dismutase activity], in Kidney (PMID 26349760)
- the compound inhibits the reaction [sodium arsenite results in decreased positive regulation of superoxide dismutase activity], in Myocardium (PMID 26349760)
- the compound inhibits the reaction [sodium arsenite results in decreased positive regulation of superoxide dismutase activity], in Lung (PMID 26349760)
- the compound inhibits the reaction [sodium arsenite results in decreased positive regulation of superoxide dismutase activity], in Brain (PMID 26349760)
- the compound inhibits the reaction [sodium arsenite results in decreased positive regulation of superoxide dismutase activity], in Plasma (PMID 26349760)
- the compound inhibits the reaction [sodium arsenite results in increased reactive oxygen species biosynthetic process], in Liver, Mitochondria (PMID 29278859)
- [Cisplatin affects regulation of metabolic process] which results in increased abundance of the compound, in Urine (PMID 31926187)
- the compound inhibits the reaction [amyloid beta-protein (1-42) affects regulation of mitochondrial membrane potential], in Hippocampus, Neurons, Cells, Cultured, Mitochondria (PMID 34164711)
- the compound inhibits the reaction [sodium arsenite affects regulation of mitochondrial membrane potential], in Liver (PMID 29278859)
- the compound inhibits the reaction [sodium arsenite results in increased release of cytochrome c from mitochondria], in Liver (PMID 29278859)
- the compound inhibits the reaction [sodium arsenite results in decreased superoxide dismutase activity], in Liver (PMID 29278859)

Compound: Acetylcarnitine (MeSH D000108)
